Organism: Homo sapiens
Modification: cleavage

Substrates and sites (the sources may list a subunit or partner of the modifying enzyme):
BGLAP: Gly58 [HPRD, SIGNOR; PMID 9076588]

Enzyme: CTSS
Protein name: Cathepsin S